Paper: PMC8608597
Pathway figure: Super-enhancer-driven lncRNA-DAW promotes liver cancer cell proliferation through activation of Wnt/Beta-catenin pathway
